# carboxypeptidase Taq
KEGG ortholog K01299
EC: 3.4.17.19

Functional classification
  KEGG Orthology (KO) > Brite Hierarchies > Protein families: metabolism > Peptidases and inhibitors
  Enzymes > 3. Hydrolases > 3.4  Acting on peptide bonds (peptidases) > 3.4.17  Metallocarboxypeptidases > 3.4.17.19  carboxypeptidase Taq
  Peptidases and inhibitors > Metallo peptidases > Family M32: carboxypeptidase Taq family

Genes in model organisms
  Bacillus subtilis subsp. subtilis 168: ypwA

Cross-references
  COG: COG2317

References
  Lee SH et al. The active site of carboxypeptidase Taq possesses the active-site motif His-Glu-X-X-His of zinc-dependent endopeptidases and aminopeptidases. Protein Eng 9:467-9 (1996) PMID:8862545
